Oxitriptan (INN)
KEGG drug D07339
Also called: Levothym (TN)

[Properties]
Formula: C11H12N2O3
Exact mass: 220.0848
Mol weight: 220.22

[Efficacy]
Antidepressant

[Classification]
Anatomical Therapeutic Chemical (ATC) classification > N NERVOUS SYSTEM > N06 PSYCHOANALEPTICS > N06A ANTIDEPRESSANTS > N06AX Other antidepressants > N06AX01 Oxitriptan

[Comment]
Sumatriptan derivative
Same as: C00643
ATC code: N06AX01

[Cross-references]
CAS: 4350-09-8
PubChem: 51091676
PDB-CCD: 4PQ[PDBj]
LigandBox: D07339
NIKKAJI: J4.572A
